MNXR205920: reaction in the MetaNetX namespace

Reaction: cholesterol ester + PE(12:0/0:0) = cholesterol + 1,2-distearoylphosphatidylethanolamine
Not balanced or not checked.
Compounds:
- cholesterol ester (MNXM1564118; vmhM:xolest2_hs), C28H45O2*, charge 0, SMILES [*]C(=O)O[C@H]1CC[C@@]2(C)C(=CC[C@H]3[C@@H]4CC[C@H]([C@H](C)CCCC(C)C)[C@@]4(C)CC[C@@H]32)C1
- PE(12:0/0:0) (MNXM32692; chebi:168574), C17H36NO7P, charge 0, SMILES CCCCCCCCCCCC(=O)OC[C@@H](O)COP(=O)(O)OCCN
- cholesterol (MNXM726122; chebi:16113), C27H46O, charge 0, SMILES CC(C)CCC[C@@H](C)[C@H]1CC[C@H]2[C@@H]3CC=C4C[C@@H](O)CC[C@]4(C)[C@H]3CC[C@]12C
- 1,2-distearoylphosphatidylethanolamine (MNXM733922; chebi:47764), C41H82NO8P, charge 0, SMILES CCCCCCCCCCCCCCCCCC(=O)OCC(COP(=O)(O)OCCN)OC(=O)CCCCCCCCCCCCCCCCC

The same reaction in each source database:
- VMH LCAT44e: cholesterol + phosphatidylethanolamine => cholesterol ester + 1-Didecanoylglycerophosphoethanolamine (C12:0 Pe)
